beta-1,4-N-acetylgalactosaminyltransferase 2
KEGG ortholog K09655
Symbol: B4GALNT2
EC: 2.4.1.165

[Reactions catalysed]
* UDP-N-acetyl-D-galactosamine + Sda antigen - related compound <=> UDP + Sda antigen (R07609)
* Sialyl-3-paragloboside + UDP-N-acetyl-D-galactosamine <=> IV4GalNAcb-SPG ganglioside + UDP (R13169)

[Pathways]
* Glycosphingolipid biosynthesis - lacto and neolacto series (map00601)
* Metabolic pathways (map01100)

[Functional classification]
* KEGG Orthology (KO) > Brite Hierarchies > Protein families: metabolism > Glycosyltransferases
* Enzymes > 2. Transferases > 2.4  Glycosyltransferases > 2.4.1  Hexosyltransferases > 2.4.1.165  N-acetylneuraminylgalactosylglucosyl-glucoside beta-1,4-N-acetylgalactosaminyltransferase
* Glycosyltransferases > Glycan extension > Sid blood group
* Glycosyltransferase reactions [br08203.html] > N-Acetylgalactosaminyltransferase reactions

[Genes in model organisms]
* Homo sapiens (human): B4GALNT2
* Mus musculus (house mouse): B4galnt2
* Rattus norvegicus (rat): B4galnt2

[Cross-references]
* CAZy: GT12

[References]
* Montiel MD et al. Molecular cloning, gene organization and expression of the human UDP-GalNAc:Neu5Acalpha2-3Galbeta-R beta1,4-N-acetylgalactosaminyltransferase responsible for the biosynthesis of the blood group Sda/Cad antigen: evidence for an unusual extended cytoplasmic domain. Biochem J 373:369-79 (2003) doi:10.1042/BJ20021892
